Pathway: xylan degradation
Organism: Streptomyces lividans

Class: Glycan degradation

Member: Extracellular exo-alpha-L-arabinofuranosidase, gene abfB, UniProt P96463, EC 3.2.1.55
  Hydrolysis of terminal non-reducing alpha-L-arabinofuranoside residues in alpha-L-arabinosides. PMID:9148759
  Location: Secreted
Member: Endo-1,4-beta-xylanase A, gene xlnA, UniProt P26514, EC 3.2.1.8
  Endohydrolysis of (1->4)-beta-D-xylosidic linkages in xylans.
  Location: Secreted
  Function: Contributes to hydrolyze hemicellulose, the major component of plant cell-walls. XLNA and XLNB seem to act sequentially on the substrate to yield xylobiose and xylose as carbon sources.
Member: Endo-1,4-beta-xylanase B, gene xlnB, UniProt P26515, EC 3.2.1.8
  Endohydrolysis of (1->4)-beta-D-xylosidic linkages in xylans.
  Location: Secreted
Member: Endo-1,4-beta-xylanase C, gene xlnC, UniProt P26220, EC 3.2.1.8
  Endohydrolysis of (1->4)-beta-D-xylosidic linkages in xylans.
  Location: Secreted
  Function: Contributes to hydrolyze hemicellulose, the major component of plant cell-walls.
